Pentose phosphate pathway in Mesorhizobium japonicum (strain LMG 29417 / CECT 9101 / MAFF 303099) (Mesorhizobium loti (strain MAFF 303099))

Class: Carbohydrate degradation

Sub-pathway: D-ribose 5-phosphate from D-ribulose 5-phosphate (non-oxidative stage)
Step 1 of 1: Ribose-5-phosphate isomerase A, gene rpiA (mll0526), UniProt Q98ML9, EC 5.3.1.6
  aldehydo-D-ribose 5-phosphate = D-ribulose 5-phosphate [RHEA:14657]
  Evidence for the pathway: by sequence model

Sub-pathway: D-glyceraldehyde 3-phosphate and beta-D-fructose 6-phosphate from D-ribose 5-phosphate and D-xylulose 5-phosphate (non-oxidative stage)
Step 2 of 3: Transaldolase, gene tal (mlr4072), UniProt Q98EV0, EC 2.2.1.2
  D-sedoheptulose 7-phosphate + D-glyceraldehyde 3-phosphate = D-erythrose 4-phosphate + beta-D-fructose 6-phosphate [RHEA:17053]
  Location: Cytoplasm
  Evidence for the pathway: by sequence model

Sub-pathway: D-ribulose 5-phosphate from D-glucose 6-phosphate (oxidative stage)
Step 2 of 3: 6-phosphogluconolactonase, gene pgl (mll6514), UniProt Q989A3, EC 3.1.1.31
  6-phospho-D-glucono-1,5-lactone + H2O = 6-phospho-D-gluconate + H(+) [RHEA:12556]
